Reaction: decanoyl-CoA + Acceptor = Reduced acceptor + (2E)-decenoyl-CoA
Not balanced or not checked.
Compounds:
- decanoyl-CoA (MNXM1092836; chebi:61430), C31H50N7O17P3S, charge -4, SMILES CCCCCCCCCC(=O)SCCNC(=O)CCNC(=O)[C@H](O)C(C)(C)COP(=O)([O-])OP(=O)([O-])OC[C@H]1O[C@@H](N2C=NC3=C2N=CN=C3N)[C@H](O)[C@@H]1OP(=O)([O-])[O-]
- Acceptor (MNXM8975; keggC:C00028)
- Reduced acceptor (MNXM1102420; sabiorkM:3063)
- (2E)-decenoyl-CoA (MNXM1104631; chebi:61406), C31H48N7O17P3S, charge -4, SMILES CCCCCCC/C=C/C(=O)SCCNC(=O)CCNC(=O)[C@H](O)C(C)(C)COP(=O)([O-])OP(=O)([O-])OC[C@H]1O[C@@H](N2C=NC3=C2N=CN=C3N)[C@H](O)[C@@H]1OP(=O)([O-])[O-]

The same reaction in each source database:
- SABIO-RK: Decanoyl-CoA + Acceptor = trans-Dec-2-enoyl-CoA + Reduced acceptor

Names: medium-chain acyl-CoA dehydrogenase; long-chain-acyl-CoA dehydrogenase
EC numbers: 1.3.8.7 (medium-chain acyl-CoA dehydrogenase); 1.3.8.8 (long-chain-acyl-CoA dehydrogenase)
Source identifiers: SABIO-RK 6504
MetaNetX MNXR132761
